Isopentenyl diphosphate biosynthesis via DXP pathway in Yersinia pseudotuberculosis serotype O:1b (strain IP 31758)

Class: Isoprenoid biosynthesis

Sub-pathway: isopentenyl diphosphate from 1-deoxy-D-xylulose 5-phosphate
Step 1 of 6: 1-deoxy-D-xylulose 5-phosphate reductoisomerase, gene dxr (YpsIP31758_1017), UniProt A7FFH3, EC 1.1.1.267
  1-deoxy-D-xylulose 5-phosphate + NADPH + H(+) => 2-C-methyl-D-erythritol 4-phosphate + NADP(+) [RHEA:13717]
  Cofactors: Mg(2+), Mn(2+)
  Evidence for the pathway: by sequence model
Step 2 of 6: 2-C-methyl-D-erythritol 4-phosphate cytidylyltransferase, gene ispD (YpsIP31758_3299), UniProt A7FLX8, EC 2.7.7.60
  2-C-methyl-D-erythritol 4-phosphate + CTP + H(+) = 4-CDP-2-C-methyl-D-erythritol + diphosphate [RHEA:13429]
  Function: Catalyzes the formation of 4-diphosphocytidyl-2-C-methyl-D-erythritol from CTP and 2-C-methyl-D-erythritol 4-phosphate (MEP).
  Evidence for the pathway: by sequence model
Step 3 of 6: 4-diphosphocytidyl-2-C-methyl-D-erythritol kinase, gene ispE (YpsIP31758_2069), UniProt A7FIG4, EC 2.7.1.148
  4-CDP-2-C-methyl-D-erythritol + ATP = 4-CDP-2-C-methyl-D-erythritol 2-phosphate + ADP + H(+) [RHEA:18437]
  Evidence for the pathway: by sequence model
Step 4 of 6: 2-C-methyl-D-erythritol 2,4-cyclodiphosphate synthase, gene ispF (YpsIP31758_3298), UniProt A7FLX7, EC 4.6.1.12
  4-CDP-2-C-methyl-D-erythritol 2-phosphate = 2-C-methyl-D-erythritol 2,4-cyclic diphosphate + CMP [RHEA:23864]
  Cofactors: a divalent metal cation
  Evidence for the pathway: by sequence model
Step 5 of 6: 4-hydroxy-3-methylbut-2-en-1-yl diphosphate synthase (flavodoxin), gene ispG (YpsIP31758_1186), UniProt A7FFY9, EC 1.17.7.3
  (2E)-4-hydroxy-3-methylbut-2-enyl diphosphate + oxidized [flavodoxin] + H2O + 2 H(+) = 2-C-methyl-D-erythritol 2,4-cyclic diphosphate + reduced [flavodoxin] [RHEA:43604]
  Cofactors: [4Fe-4S] cluster
  Function: Converts 2C-methyl-D-erythritol 2,4-cyclodiphosphate (ME-2,4cPP) into 1-hydroxy-2-methyl-2-(E)-butenyl 4-diphosphate.
  Evidence for the pathway: by sequence model
Step 6 of 6: 4-hydroxy-3-methylbut-2-enyl diphosphate reductase, gene ispH (YpsIP31758_3457), UniProt A7FMD4, EC 1.17.7.4
  isopentenyl diphosphate + 2 oxidized [2Fe-2S]-[ferredoxin] + H2O = (2E)-4-hydroxy-3-methylbut-2-enyl diphosphate + 2 reduced [2Fe-2S]-[ferredoxin] + 2 H(+) [RHEA:24488]
  dimethylallyl diphosphate + 2 oxidized [2Fe-2S]-[ferredoxin] + H2O = (2E)-4-hydroxy-3-methylbut-2-enyl diphosphate + 2 reduced [2Fe-2S]-[ferredoxin] + 2 H(+) [RHEA:24825]
  Cofactors: [4Fe-4S] cluster
  Function: Catalyzes the conversion of 1-hydroxy-2-methyl-2-(E)-butenyl 4-diphosphate (HMBPP) into a mixture of isopentenyl diphosphate (IPP) and dimethylallyl diphosphate (DMAPP). Acts in the terminal step of the DOXP/MEP pathway for isoprenoid precursor biosynthesis.
  Evidence for the pathway: by sequence model
